# npr2

Organism: Schizosaccharomyces pombe
Source: Gene Ontology annotations (PomBase)

Regulated targets (1):
- gtr1 (SPBC337.13c), Gtr1/RagA G protein Gtr1: target of GTPase activator activity, mutant phenotype, during or as part of cellular response to nitrogen starvation, negative regulation of TORC1 signaling, PMID 29199950; target of GTPase activator activity, experiment, during or as part of cellular response to nitrogen starvation, negative regulation of autophagy, PMID 33534698

Regulator gene: SPAC23H3.03c, Npr2/3 complex subunit Npr2
